Complex: GTPase-activating BFA1-BUB2 complex
Organism: Schizosaccharomyces pombe 972h-
Complex Portal accession: CPX-26543

Acts as a two-component GTPase-activating complex for spg1 (P87027) GTPase, thus regulating the induction of septum formation at G2 and pre-START stages of mitosis.

Gene Ontology: regulation of septation initiation signaling (GO:0031029); GTPase activator activity (GO:0005096); Bfa1-Bub2 complex (GO:1990334)

Components:
- cdc16 (Cell division control protein 16, UniProt P36618)
- byr4 (Protein byr4, UniProt Q10951)

Evidence: physical interaction evidence used in manual assertion (ECO:0000353); intact:EBI-1999881
References: PMID 9742395, PMID 38989013, PMID 9203579